Organism: Homo sapiens
Category: Metabolite Pathway / Metabolic

## Description
Urea C-14 is a drug that is not metabolized by the human body as determined by current research and biotransformer analysis. Urea C-14 passes through the liver and is then excreted from the body mainly through the kidney.

## Proteins
Solute carrier organic anion transporter family member 1B1 (SLCO1B1, Q9Y6L6)

## Compounds and other labels in the diagram
Liver

## References
PMID 29126136, PMID 10358072, PMID 10601278, PMID 10644574

Pathway: Urea C-14 Drug Metabolism (SMP0130502, PW132170)